Published model iRS1597: Polycyclic aromatic hydrocarbon degradation
Organism: Arabidopsis thaliana
5 reactions and 84 genes.
The model file names no subsystems; reactions are grouped by the subsystem or pathway that their identifiers have in BiGG, VMH, KEGG or MetaCyc, so a group may be only a fragment of its pathway.

reaction | equation | compartment | EC | gene rule | PMID
R05648_c | H2O + cis-4-(1'-Hydroxynaphth-2'-yl)-2-oxobut-3-enoate → Pyruvate + 1-Hydroxy-2-naphthaldehyde | cytoplasm | - | THA2 [AT3G04520] or HPL1 [AT4G15440] | -
R07687_c | Oxygen + Anthracene → Anthracene-9,10-dihydrodiol | cytoplasm | - | (CYP78A8 [AT1G01190] or CYP86A4 [AT1G01600] or CYP77B1 [AT1G11600] or CYP71A18 [AT1G11610] or CYP71B28 [AT1G13090] or CYP71B29 [AT1G13100] or CYP78A5 [AT1G13710] or CYP71A12 [AT2G30750] or CYP90D1 [AT3G13730] or CYP71B16 [AT3G26150] or CYP71B17 [AT3G26160] or CYP71B19 [AT3G26170] or CYP71B21 [AT3G26190] or CYP71B22 [AT3G26200] or CYP71B23 [AT3G26210] or CYP71B3 [AT3G26220] or CYP71B24 [AT3G26230] or CYP71B25 [AT3G26270] or CYP71B4 [AT3G26280] or CYP71B26 [AT3G26290] or CYP71B34 [AT3G26300] or CYP71B35 [AT3G26310] or CYP71B36 [AT3G26320] or PAD3 [AT3G26830] or BR6OX2 [AT3G30180] or CYP71B38 [AT3G44250] or CYP76G1 [AT3G52970] or CYP71B5 [AT3G53280] or CYP71B30P [AT3G53290] or CYP71B31 [AT3G53300] or CYP94D2 [AT3G56630] or CYP71A19 [AT4G13290] or CYP71A20 [AT4G13310] or CYP705A2 [AT4G15350] or CYP705A3 [AT4G15360] or CYP82C4 [AT4G31940] or CYP81H1 [AT4G37310] or CYP81D5 [AT4G37320] or CYP81D4 [AT4G37330] or CYP81D3 [AT4G37340] or CYP81D2 [AT4G37360] or CYP81D8 [AT4G37370] or CYP81F3 [AT4G37400] or CYP81F4 [AT4G37410] or CYP91A2 [AT4G37430] or CYP77A9 [AT5G04630] or CYP77A4 [AT5G04660] or CPD [AT5G05690] or CYP78A7 [AT5G09970] or CYP86B1 [AT5G23190] or CYP71A15 [AT5G24950] or CYP71A14 [AT5G24960] or CYP71B11 [AT5G25120] or CYP71B12 [AT5G25130] or CYP71B13 [AT5G25140] or CYP71B14 [AT5G25180] or CYP81D1 [AT5G36220] or BR6OX1 [AT5G38970] or CYP71A16 [AT5G42590] or CYP96A4 [AT5G52320] or CYP81F2 [AT5G57220] or CYP71B10 [AT5G57260] or CYP86A1 [AT5G58860]) or LYC [AT3G10230] or BT2 [AT3G48360] or DES-1-LIKE [AT4G04930] or FAH1 [AT4G36220] or ROT3 [AT4G36380] or CYP84A4 [AT5G04330] or BR6OX1 [AT5G38970] or LUT2 [AT5G57030] | -
R07688_c | 9,10-Dihydroxyanthracene → Anthracene-9,10-dihydrodiol | cytoplasm | - | AT1G18270 or AT3G03330 | -
R07804_c | (+)-(3S,4R)-cis-3,4-Dihydroxy-3,4-dihydrofluorene → 3,4-Dihydroxyfluorene | cytoplasm | - | AT1G75280 or PRR2 [AT4G13660] | -
R05657_c | Methyl-acceptor + 1-Phenanthrol → Methyl group acceptor + 1-Methoxyphenanthrene | cytoplasm | - | AT1G50000 or PRMT1A [AT2G19670] or DIM1A [AT2G47420] or AT3G13180 or PRMT6 [AT3G20020] or AT3G27180 or PRMT7 [AT4G16570] or PRMT11 [AT4G29510] | -